Automatic matches of the figure's words to Homo sapiens gene names (unchecked): NUMB, RBFOX2, NOTCH2

Caption: A model based on Lin et al.’s findings showing that RBFOX2 expression in activated MuSCs is associated with exon-6 inclusion in Numb mRNAThe resulting NUMB protein isoform (Numb +Ex6) dampens Notch signaling, a pathway that would otherwise maintain MuSC quiescence
Paper: Splice choices at the threshold of activation: Alternative splicing fine-tunes Notch signaling in muscle stem cells. Holly Jiogo, et al. Stem Cell Reports. 2026 Jan 13;21(1). PMC12925942, F1
Pathway figure: Model based on Lin et al
